Ortholog: tellurite resistance protein
KEGG ortholog K03304
Symbol: tehA

Functional classification
* KEGG Orthology (KO) > Brite Hierarchies > Protein families: signaling and cellular processes > Transporters
* Transporters > Other transporters > Electrochemical potential-driven transporters

Genes in model organisms
* Escherichia coli K-12 MG1655: tehA

Cross-references
* COG: COG1275
* TC: 2.A.16.1

References
* Walter EG et al. Nucleotide sequence and overexpression of the tellurite-resistance determinant from the IncHII plasmid pHH1508a. Gene 101:1-7 (1991) PMID:2060788
